# PRKD1 (protein kinase D1)

Organism: Homo sapiens
Source: PhosphoSitePlus kinase-substrate dataset
Notation: residue and position, then seven residues on each side, with modifiable residues in lower case

Substrates (51):
- AKT1 (AKT serine/threonine kinase 1): S473 RPHFPQFsysAsGtA in Pkinase_C (in vivo); T308 kDGAtMKtFCGtPEy in Pkinase (in vivo)
- AP2B1 (adaptor related protein complex 2 subunit beta 1): Y277 LPkDsDyyNMLLkKL in Adaptin_N (in vivo); S258 ANSAVVLsAVKVLMk in Adaptin_N (in vivo)
- ARFIP1 (ARF interacting protein 1): S132 LELVRKWsLNtyKCT in Arfaptin (in vivo and in vitro)
- ATP7B (ATPase copper transporting beta): S1453 DDDGDKWsLLLNGRD (in vitro); S1121 AHSERPLsAPASHLN in Hydrolase (in vitro); S481 ILAKsPQsTRAVAPQ (in vitro); S478 APDILAKsPQsTRAV (in vitro)
- BAD (BCL2 associated agonist of cell death): S99 PFrGrsRsAPPNLWA in Bcl-2_BAD (in vitro); S75 EIRsRHssyPAGtED in Bcl-2_BAD (in vivo and in vitro); S118 GRELRRMsDEFVDsF in Bcl-2_BAD (in vivo and in vitro)
- CACNA1C (calcium voltage-gated channel subunit alpha1 C): S1981 ASLGRRAsFHLECLK (in vivo)
- CERT1 (ceramide transporter 1): S132 ssLRRHGsMVsLVsG (in vivo and in vitro)
- CFL1 (cofilin 1): S3 _____MAsGVAVsDG (in vivo)
- CREB1 (cAMP responsive element binding protein 1): S119 EILsRRPsyRkILND in pKID (in vivo and in vitro); S98 KDLKRLFsGtQISTI (in vitro)
- CTNNB1 (catenin beta 1): T120 QFdAAHPtNVQRLAE (in vivo and in vitro); T112 EGMQIPstQFdAAHP (in vivo and in vitro)
- CTTN (cortactin): S298 EKLAkHEsQQDyskG in HS1_rep (in vivo and in vitro); S348 EAVTskTsNIRANFE (in vivo and in vitro)
- DLC1 (DLC1 Rho GTPase activating protein): S1244 NtLKRENsSPRVMQR (in vivo and in vitro)
- DNM1L (dynamin 1L): S637 VPVARKLsAREQRDC (in vitro)
- HDAC5 (histone deacetylase 5): S498 RPLSRtQsSPLPQsP (in vivo and in vitro); S259 FPLRkTAsEPNLKVR (in vivo)
- HDAC7 (histone deacetylase 7): S486 RPLsRAQssPAAPAs (in vivo); S155 FPLRKtVsEPNLkLR (in vivo); S358 WPLsRtRsEPLPPsA (in vivo); S486 RPLsRAQssPAAPAs (in vivo, mouse kinase); S155 FPLRKtVsEPNLkLR (in vivo, mouse kinase); S358 WPLsRtRsEPLPPsA (in vivo, mouse kinase)
- HSPB1 (heat shock protein family B (small) member 1): S82 RALsRQLssGVsEIr (in vivo and in vitro)
- HSPB6 (heat shock protein family B (small) member 6): S16 PSWLRRAsAPLPGLS in Crystallin (in vivo and in vitro)
- ITGB4 (integrin subunit beta 4): T1736 EFVSRTLttSGTLST (in vivo and in vitro)
- JUN (Jun proto-oncogene, AP-1 transcription factor subunit): S63 kNsDLLtsPDVGLLk in Jun (in vitro)
- KAT7 (lysine acetyltransferase 7): T97 kKYPLRQtRssGsEt (in vivo and in vitro); T331 LRLQGQItEGsNMIk (in vivo and in vitro)
- KCNH2 (potassium voltage-gated channel subfamily H member 2): S284 ASVRRAssADDIEAM (in vivo)
- MAP3K5 (mitogen-activated protein kinase kinase kinase 5): T838 GINPCTEtFTGtLQY in Pkinase (in vivo)
- MAP4K1 (mitogen-activated protein kinase kinase kinase kinase 1): S171 AtLARRLsFIGtPyW in Pkinase (in vitro)
- MARK2 (microtubule affinity regulating kinase 2): S400 HkVQRsVsANPKQRR (in vivo)
- MBP (myelin basic protein): S162 FKLGGRDsRSGSPMA in Myelin_MBP (in vitro)
- MFF (mitochondrial fission factor): S172 GQLVRNDsLWHRsDs in Miff (in vivo and in vitro); S275 DNVRYGIsNIDTTIE in Miff (in vivo and in vitro); S155 GRLkRERsMsENAVR in Miff (in vivo and in vitro)
- MYBPC3 (myosin binding protein C3): S304 SLLKKRDsFRtPRDs (in vitro)
- OSBP (oxysterol binding protein): S240 tALQRsLsELESLkL (in vivo)
- OXTR (oxytocin receptor): S261 RVALARVsSVKLISK in 7tm_1 (in vivo and in vitro)
- PAK4 (p21 (RAC1) activated kinase 4): S99 MsVTRsNsLRRDsPP (in vivo and in vitro); S474 kEVPRRksLVGtPyW in Pkinase (in vitro); S181 SRDKRPLsGPDVGtP (in vivo and in vitro)
- PAK5 (p21 (RAC1) activated kinase 5): S99 ISVTRSNsLRKESPP (in vitro)
- PI4KB (phosphatidylinositol 4-kinase beta): S294 SNLKRtAsNPKVENE (in vivo and in vitro); S294 SNLkRTAsNPKVENE (in vivo)
- PIK3R1 (phosphoinositide-3-kinase regulatory subunit 1): S154 stLYRtQsSSNLAEL in RhoGAP (in vivo and in vitro)
- PIP4K2A (phosphatidylinositol-5-phosphate 4-kinase type 2 alpha): T376 KAAHAAktVKHGAGA in PIP5K (in vivo and in vitro)
- PIP5K1C (phosphatidylinositol-4-phosphate 5-kinase type 1 gamma): S448 NTVFRKNsSLKSsPS (in vivo)
- PPP1R14A (protein phosphatase 1 regulatory inhibitor subunit 14A): T38 QkRHARVtVkYDRRE in PP1_inhibitor (in vitro)
- PRKD1 (protein kinase D1): S910 KALGERVsIL_____ (in vivo and in vitro); S738 ARIIGEksFRRsVVG in Pkinase (in vivo); S742 GEksFRRsVVGtPAy in Pkinase (in vivo); S910 KALGERVsIL_____ (in vivo, mouse kinase)
- PTRH2 (peptidyl-tRNA hydrolase 2): S5 ___MPSKsLVMEYLA (in vivo); S87 GkVAAQCsHAAVSAy in PTH2 (in vivo and in vitro)
- RABEP1 (rabaptin, RAB GTPase binding effector protein 1): S407 DGLRRAQstDsLGts in Rabaptin (in vitro)
- REM1 (RRAD and GEM like GTPase 1): S18 TPLHRRAstPLPLsP (in vivo and in vitro)
- RIN1 (Ras and Rab interactor 1): S351 RPLLRsMsAAFCSLL (in vivo and in vitro); S292 QLLRREssVGyRVPA (in vivo and in vitro)
- RTKN (rhotekin): S435 QALAKQGsLYHEMAI (in vivo and in vitro)
- SACK1G (scaffolding CK1 anchoring protein G): S356 YALVKAKsVDEIAKI (in vivo and in vitro)
- SNAI1 (snail family transcriptional repressor 1): S11 SFLVRKPsDPNRKPN (in vivo and in vitro)
- SPHK2 (sphingosine kinase 2): S421 sPLHRsVsDLPLPLP (in vivo); S419 AHsPLHRsVsDLPLP (in vivo)
- SSH1 (slingshot protein phosphatase 1): S978 sPLKRSHsLAKLGSL (in vivo and in vitro); S402 MGVSRsAstVIAyAM in DSPc (in vitro); S937 SNLtRssssDsIHsV (in vivo and in vitro)
- TCAP (titin-cap): S157 GALRRsLsRSMsQEA in Telethonin (in vitro); S161 RsLsRSMsQEAQRG_ in Telethonin (in vitro)
- TFAP2A (transcription factor AP-2 alpha): S258 GVLRRAKsKNGGRSL in TF_AP-2 (in vitro); S326 EFLNRQHsDPNEQVT in TF_AP-2 (in vitro)
- TLR4 (toll like receptor 4): S790 VELYRLLsRNTYLEW in TIR (in vitro)
- TLR5 (toll like receptor 5): S805 yQLMKHQsIRGFVQK in TIR (in vivo and in vitro)
- VASP (vasodilator stimulated phosphoprotein): S157 EHIERRVsNAGGPPA (in vivo and in vitro); S322 TtLPRMkssssVttS (in vivo and in vitro)
